Pyridoxine 5'-phosphate biosynthesis in Leptospira biflexa serovar Patoc (strain Patoc 1 / ATCC 23582 / Paris)

Class: Cofactor biosynthesis

Sub-pathway: pyridoxine 5'-phosphate from D-erythrose 4-phosphate
Step 3 of 5: Phosphoserine aminotransferase, gene serC (LEPBI_I2366), UniProt B0SKW4, EC 2.6.1.52
  O-phospho-L-serine + 2-oxoglutarate = 3-phosphooxypyruvate + L-glutamate [RHEA:14329]
  4-(phosphooxy)-L-threonine + 2-oxoglutarate = (R)-3-hydroxy-2-oxo-4-phosphooxybutanoate + L-glutamate [RHEA:16573]
  Cofactors: pyridoxal 5'-phosphate
  Location: Cytoplasm
  Evidence for the pathway: by sequence model
Step 5 of 5: Pyridoxine 5'-phosphate synthase, gene pdxJ (LEPBI_I0476), UniProt B0SJ25, EC 2.6.99.2
  3-amino-2-oxopropyl phosphate + 1-deoxy-D-xylulose 5-phosphate = pyridoxine 5'-phosphate + phosphate + 2 H2O + H(+) [RHEA:15265]
  Location: Cytoplasm
  Evidence for the pathway: by sequence model
